Biosynthesis of WS79089A, hexaricin B, hexaricin C in Streptosporangium sp. FXJ7.131

Organism: Streptosporangium sp. FXJ7.131 (NCBI taxon 683272)
Biosynthetic class: PKS
Locus: KT713752.1
Annotation: completeness unknown, quality questionable.

Compounds
WS79089A: C27H20O9, 488.1107 Da; SMILES COC1=C2C(O)CC3=CC4=C(C(=O)OC(C)C4)C(O)=C3C2=C(O)C2=C1C(=O)C1=C(C=CC=C1O)C2=O; database ids npatlas:NPA08064
hexaricin B: C30H24O9, 528.1420 Da; SMILES COC1=C2[C@@H](CC3=C(C(O)=C4C(=O)O[C@H](C)CC4=C3)C2=C(O)C2=C1C(=O)C1=C(O)C=CC=C1C2=O)OC(C)=C
hexaricin C: C27H20O8, 472.1158 Da; SMILES COC1=C2CCC3=C(C(O)=C4C(=O)O[C@@H](C)CC4=C3)C2=C(O)C2=C1C(=O)C1=C(O)C=CC=C1C2=O; bioactivity: surfactant

Genes, in cluster order
AMK51258.1 (621 aa, + strand): Hex1. predicted role: regulatory
AMK51259.1 (103 aa, + strand): Hex2
AMK51260.1 (118 aa, + strand): Hex3
AMK51261.1 (490 aa, - strand): Hex4. predicted role: biosynthetic, additional; domains Pyr_redox_2, DAO, Trp_halogenase
AMK51262.1 (199 aa, - strand): Hex5. predicted role: biosynthetic, additional; domains PF00881
AMK51263.1 (619 aa, - strand): Hex6. predicted role: biosynthetic, additional; domains GATase_7, Asn_synthase
AMK51264.1 (344 aa, + strand): Hex7. predicted role: biosynthetic, additional
AMK51265.1 (281 aa, - strand): Hex8. predicted role: other
AMK51266.1 (337 aa, - strand): Hex9. predicted role: biosynthetic, additional
AMK51267.1 (415 aa, - strand): Hex10. predicted role: other
AMK51268.1 (285 aa, - strand): Hex11. predicted role: biosynthetic, additional
AMK51269.1 (333 aa, + strand): Hex12. predicted role: biosynthetic, additional
AMK51270.1 (470 aa, - strand): Hex13. predicted role: biosynthetic, additional; domains Trp_halogenase
AMK51271.1 (345 aa, - strand): Hex14
AMK51272.1 (446 aa, - strand): Hex15. predicted role: transport
AMK51273.1 (508 aa, - strand): Hex16
AMK51274.1 (232 aa, - strand): Hex17
AMK51275.1 (541 aa, - strand): Hex18. predicted role: biosynthetic, additional
AMK51276.1 (243 aa, - strand): Hex19. predicted role: biosynthetic, additional; domain order PKS_KR
AMK51277.1 (157 aa, - strand): Hex20
AMK51278.1 (160 aa, - strand): Hex21. predicted role: biosynthetic, additional; domain order Polyketide_cyc2
AMK51279.1 (86 aa, - strand): Hex22. predicted role: biosynthetic, additional; domain order ACP
AMK51280.1 (406 aa, - strand): Hex23. predicted role: biosynthetic; domain order PKS_KS(Iterative-KS)
AMK51281.1 (422 aa, - strand): Hex24. predicted role: biosynthetic; domain order PKS_KS(Iterative-KS)
AMK51282.1 (150 aa, - strand): Hex25
AMK51283.1 (108 aa, - strand): Hex26. predicted role: biosynthetic, additional
AMK51284.1 (292 aa, + strand): Hex27. predicted role: biosynthetic, additional
AMK51285.1 (562 aa, - strand): Hex28. predicted role: biosynthetic, additional; domains DAO
AMK51286.1 (246 aa, - strand): Hex29. predicted role: biosynthetic, additional; domain order PKS_KR
AMK51287.1 (245 aa, + strand): Hex30. predicted role: biosynthetic, additional; domain order PKS_KR
AMK51288.1 (126 aa, + strand): Hex31
AMK51289.1 (285 aa, + strand): Hex32. predicted role: biosynthetic, additional
AMK51290.1 (151 aa, + strand): Hex33

References: PMID 26754814